phytosphingosine-1-P (cpd27794) in ModelSEED biochemistry

formula C18H39NO6P, charge -1, mass 397.0; SMILES CCCCCCCCCCCCCC[C@@H](O)[C@@H](O)[C@@H]([NH3+])COP(=O)([O-])[O-]; InChIKey AYGOSKULTISFCW-KSZLIROESA-M

Synonyms: (2S,3S,4R)-2-ammonio-3,4-dihydroxyoctadecyl phosphate; (2S,3S,4R)-2-azaniumyl-3,4-dihydroxyoctadecyl phosphate; (4R)-hydroxysphinganine 1-phosphate; phytosphingosine (C18) 1-phosphate; phytosphingosine 1-phosphate

MetaCyc PHTYOSPHINGOSINE-1-P; ChEBI 64795

Formed in:
- ATP + Phytosphingosine <=> ADP + H+ + phytosphingosine-1-P (rxn21744, EC 2.7.1.91)
Consumed in:
- H2O + phytosphingosine-1-P => Phosphate + Phytosphingosine (rxn26746)
- phytosphingosine-1-P <=> Phosphoethanolamine + 2-hydroxyhexadecanal (rxn45556, EC 4.1.2.27)